SLC4A1AP: innate immunity interactions
Curated in InnateDB. Organism: Homo sapiens.

- APP interacts with SLC4A1AP (physical association). protein array, PMID 21832049
- Phosphorylation of SLC4A1AP by SRPK1 (phosphorylation reaction; SRPK1 as enzyme, SLC4A1AP as enzyme target). protein kinase assay, PMID 23602568
- ZRSR2 interacts with SLC4A1AP (physical association). anti tag coimmunoprecipitation, epithelial cell, embryonic kidney cell line, PMID 26186194